D-Aspartic Acid
Mus musculus, Comparative Toxicogenomics Database, MeSH D026603

D-Aspartic Acid results in increased expression of protein:
- Aurkb, Cyp19a1, Esr2, Pcna (PMID 26189884)

D-Aspartic Acid results in increased phosphorylation of protein:
- Akt1, Mapk1, Mapk3 (PMID 26189884)

D-Aspartic Acid results in increased expression of mRNA:
- Cyp19a1 (PMID 26189884)

Interactions in context:
- CLN8 protein affects the export of D-Aspartic Acid (PMID 22302580)
- CLN8 protein affects the reaction [[Ionomycin co-treated with Calcium] results in increased transport of D-Aspartic Acid] (PMID 22302580)
- CLN8 protein affects the reaction [[Potassium Chloride co-treated with Calcium] results in increased transport of D-Aspartic Acid] (PMID 22302580)
- DDO protein affects the abundance of D-Aspartic Acid (PMID 16516413, 16525061, 16725213)
- DDO protein results in increased metabolism of D-Aspartic Acid (PMID 32185508)
- ITPR3 mutant form affects the metabolism of D-Aspartic Acid (PMID 32853769)
- Adenosine Triphosphate inhibits the reaction [Edetic Acid inhibits the reaction [SRR protein results in increased abundance of D-Aspartic Acid]] (PMID 27387750)
- Adenosine Triphosphate promotes the reaction [SRR protein results in increased abundance of D-Aspartic Acid] (PMID 27387750)
- Edetic Acid inhibits the reaction [SRR protein results in increased abundance of D-Aspartic Acid] (PMID 27387750)
- Hydroxylamine inhibits the reaction [SRR protein results in increased abundance of D-Aspartic Acid] (PMID 27387750)
- Pyridoxal Phosphate inhibits the reaction [Hydroxylamine inhibits the reaction [SRR protein results in increased abundance of D-Aspartic Acid]] (PMID 27387750)
- SRR protein results in increased abundance of D-Aspartic Acid (PMID 27387750)
- [SRR protein results in increased metabolism of Aspartic Acid] which results in increased abundance of D-Aspartic Acid (PMID 27387750)

Effects on cell and tissue processes:
- [ITPR3 mutant form affects aspartate metabolic process] which results in increased abundance of D-Aspartic Acid, in Prefrontal Cortex (PMID 32853769)
- [ITPR3 mutant form affects aspartate metabolic process] which results in increased abundance of D-Aspartic Acid, in Hippocampus (PMID 32853769)
- [ITPR3 mutant form affects aspartate metabolic process] which results in increased abundance of D-Aspartic Acid, in Serum (PMID 32853769)
- D-Aspartic Acid affects cGMP metabolic process, in Cerebellum (PMID 18842900)
- [D-Aspartic Acid affects cGMP metabolic process] which results in increased abundance of Cyclic GMP, in Cerebellum (PMID 18842900)
- D-Aspartic Acid promotes the reaction [Potassium results in increased glutamate secretion], in Cerebral Cortex, Synaptosomes (PMID 25771393)
- D-Aspartic Acid results in increased glutamate secretion, in Prefrontal Cortex (PMID 25771393)
- Dizocilpine Maleate inhibits the reaction [D-Aspartic Acid promotes the reaction [Potassium results in increased glutamate secretion]], in Cerebral Cortex, Synaptosomes (PMID 25771393)
- 2-Amino-5-phosphonovalerate affects the reaction [D-Aspartic Acid affects neuronal signal transduction], in Corpus Striatum, Neurons (PMID 18842900)
- 2-Amino-5-phosphonovalerate inhibits the reaction [D-Aspartic Acid results in increased neuronal signal transduction], in Substantia Nigra, Dopaminergic Neurons (PMID 26707656)
- 6-Cyano-7-nitroquinoxaline-2,3-dione inhibits the reaction [D-Aspartic Acid results in increased neuronal signal transduction], in Substantia Nigra, Dopaminergic Neurons (PMID 26707656)
- [7-(hydroxyimino)cyclopropan(b)chromen-1a-carbxoylic acid ethyl ester co-treated with 6-Cyano-7-nitroquinoxaline-2,3-dione] inhibits the reaction [D-Aspartic Acid results in increased neuronal signal transduction], in Substantia Nigra, Dopaminergic Neurons (PMID 26707656)
- 7-(hydroxyimino)cyclopropan(b)chromen-1a-carbxoylic acid ethyl ester inhibits the reaction [D-Aspartic Acid results in increased neuronal signal transduction], in Substantia Nigra, Dopaminergic Neurons (PMID 26707656)
- D-Aspartic Acid affects neuronal signal transduction, in Corpus Striatum, Neurons (PMID 18842900)
- D-Aspartic Acid results in increased neuronal signal transduction, in Substantia Nigra, Dopaminergic Neurons (PMID 26707656)
- [DDO protein affects the susceptibility to benzyloxyaspartate] affects the reaction [D-Aspartic Acid results in increased neuronal signal transduction], in Substantia Nigra, Dopaminergic Neurons (PMID 26707656)
- Dizocilpine Maleate affects the reaction [D-Aspartic Acid affects neuronal signal transduction], in Corpus Striatum, Neurons (PMID 18842900)
- Dizocilpine Maleate inhibits the reaction [D-Aspartic Acid results in increased neuronal signal transduction], in Substantia Nigra, Dopaminergic Neurons (PMID 26707656)
- D-Aspartic Acid affects the reaction [Dizocilpine Maleate affects prepulse inhibition] (PMID 18842900)
- D-Aspartic Acid inhibits the reaction [Amphetamine affects prepulse inhibition] (PMID 18842900)
